Pitpnm1, phosphatidylinositol transfer protein, membrane-associated 1 (Mus musculus)
============================================================

Lipid-related gene in the LIPID MAPS Proteome Database (LMP004151). Gene ID 18739. UniProt O35954.

Synonyms: DRES9; Mpt-1; Nir-2; PITPnm 1; Pitpnm; R75447; Rd9; RdgB; RdgB1
Alternate names: membrane-associated phosphatidylinositol transfer protein 1; retinal degeneration 9; drosophila retinal degeneration B homolog 1; pyk2 N-terminal domain-interacting receptor 2
Map Location: 19 B1 19 3.81 cM
Function: Regulates RHOA activity, and plays a role in cytoskeleton remodeling. Necessary for normal completion of cytokinesis. Plays a role in maintaining normal diacylglycerol levels in the Golgi apparatus. Binds phosphatidyl inositol phosphates (in vitro). May catalyze the transfer of phosphatidylinositol and phosphatidylcholine between membranes (By similarity). Necessary for maintaining the normal structure of the endoplasmic reticulum and the Golgi apparatus. Required for protein export from the endoplasmic reticulum and the Golgi. Binds calcium ions (By similarity). {ECO:0000250}.
Ptm: Phosphorylated on multiple sites by CDK1 at the onset of mitosis. Phosphorylation facilitates dissociation from the Golgi complex and is required for interaction with PLK1 (By similarity). {ECO:0000250}.
Ptm: Phosphorylated on threonine residues upon treatment with oleic acid. {ECO:0000250}.
Ptm: Phosphorylated on tyrosine residues by PTK2B. {ECO:0000250}.
Similarity: Belongs to the PtdIns transfer protein family. PI transfer class IIA subfamily. {ECO:0000305}.
Similarity: Contains 1 DDHD domain. {ECO:0000255 PROSITE- ProRule:PRU00378}.
Subcellular Location: Cytoplasm {ECO:0000250}. Golgi apparatus, Golgi stack membrane {ECO:0000250}; Peripheral membrane protein {ECO:0000250}. Endoplasmic reticulum membrane {ECO:0000250}; Peripheral membrane protein {ECO:0000250}. Lipid droplet {ECO:0000250}. Cleavage furrow {ECO:0000250}. Midbody {ECO:0000250}. Note=Peripheral membrane protein associated with Golgi stacks in interphase cells. A minor proportion is associated with the endoplasmic reticulum. Associated with lipid droplets. Dissociates from the Golgi early on in mitosis and localizes to the cleavage furrow and midbody during cytokinesis (By similarity). {ECO:0000250}.
Subunit: Interacts with PTK2B via its C-terminus. Interacts with RHOA. Has higher affinity for the inactive, GDP-bound form of RHOA. The CDK1-phosphorylated form interacts with PLK1. Interacts with VAPB and PIK4CA (By similarity). {ECO:0000250}.
Tissue Specificity: Detected at high levels in brain, and at lower levels in lung, kidney, spleen and liver (at protein level). Ubiquitous. Highly expressed in embryonic retina and the central nervous system. {ECO:0000269 PubMed:9245688, ECO:0000269 PubMed:9680295}.
GO function: metal ion binding (IEA); phospholipid binding (ISA)
GO process: protein transport (IEA)
GO component: endoplasmic reticulum (IEA); Golgi apparatus (IEA); lipid particle (IEA); membrane (IEA)
Domains: DDHD; HAD-like domain; LNS2, Lipin/Ned1/Smp2; Phosphatidylinositol transfer protein; START-like domain